Signalling pathways
Signalling pathways in the osteogenic differentiation of periodontal ligament stem cells. Liuyu Ru, et al. Open Life Sci. 2023;18(1):20220706. PMC10505339, F5

Summary of signalling pathways. In the inflammatory environment, multiple signalling pathways play crucial roles in regulating the osteogenic differentiation of PDLSCs. These signalling pathways include Wnt/β-catenin, Wnt/Ca2+, NF-κB, MAPK, BMPs, PI3K/AKT, and others. The interaction between the Wnt/β-catenin signalling pathway and the Wnt/Ca2+ signalling pathway also influences the osteogenic differentiation of PDLSCs. Moreover, the BMP signalling pathway is involved in regulating the osteogenic differentiation of PDLSCs through various signalling pathways, such as the canonical Smad pathway as well as non-canonical pathways like MAPK, PI3K, and PKC.

Candidate Homo sapiens genes, from OCR of the figure and alias matching: IRF6, WNT1, WNT2, WNT2B, WNT3, WNT3A, WNT4, WNT6, WNT7A, WNT7B, WNT8A, WNT8B, WNT9A, WNT9B, WNT10A, WNT10B, WNT11, WNT16, WNT5A, WNT5B, TNF, IL1B, NFKB1, BMP1, BMP2, BMP3, BMP4, BMP5, BMP6, BMP7, BMP8A, BMP8B, BMP10, BMP15, GDF1, GDF2, GDF3, GDF5, GDF6, GDF7, MAPK1, MAPK3, MAPK11, MAPK12, MAPK13, MAPK14, MAPK8, MAPK9, MAPK10, SMAD1, SMAD4, SMAD5, SMAD6, SMAD7, SMAD9, SMAD2, SMAD3, PIK3CA, PIK3CB, PIK3CD, PIK3CG, PIK3R3, PIK3R4, PIK3R5, PIK3R6, PIK3R1, PIK3R2, PRRT2, PRKCA, PRKCB, PRKCD, PRKCE, PRKCG, PRKCH, PRKCI, PRKCQ, PRKCZ, PRKD3, AKT1, AKT2, AKT3
